Text mining of the figure suggests these Homo sapiens genes: CIP2A, COIL, E2F1, PPP2R1A, AKT1, MDM2, CTNNB1, EIF4E, FOXO1

Caption: The “oncogenic nexus” of CIP2A is primarily constituted of the interactive functional network between oncogenic transcription factors, tumor suppressors and different signaling components of the PI3K-mTOR pathway, the RAS-MEK-ERK pathway and the Wnt-beta-catenin pathway. Schematic representation of the major interacting partners of “oncogenic nexus” involving CIP2A protein has been compiled from Puustinen, P., 2014; Perrotti, D. and Neviani, P., 2014; Li, Y., 2013; Khanna, A., 2013; Laine, A., 2013; Niemela, M., 2012; Westermarck, J. and Hahn, W. C. 2008; Junttila, M. R. and Westermarck, J. 2008; Junttila, M. R. et al., 2007. Bi-directional blue arrows indicate interactions between two entities; uni-directional black arrows indicate a positive influence of one on the other entity; blocking red lines indicate a negative influence of one on the other entity. Transcription factors are color coded in pink. Signaling molecules of the RAS-MAPK-ERK pathway and the PI3K-AKT-mTOR pathway are coded in two different shades of blue.
Paper: Oncogenic nexus of cancerous inhibitor of protein phosphatase 2A (CIP2A): An oncoprotein with many hands. Pradip De, et al. Oncotarget. 2014 Jul;5(13):4581-4602. PMC4148086, F1
Pathway figure: Oncogenic nexus of cancerous inhibitor of protein phosphatase 2A (CIP2A): An oncoprotein with many hands
